Regulator: hsa-mir-204-5p
Type: microRNA
Organism: Homo sapiens
Identifier: URS000029D9F1_9606

Targets:
- hsa-mir-204-5p (microRNA) destabilizes BDNF by post transcriptional regulation. PMID 39520743
- hsa-mir-204-5p (microRNA) represses the expression of CYBB by post transcriptional regulation. PMID 28235791